# Nectin2
Organism: Mus musculus
Protein name: Nectin-2

Ligands in cell-cell communication lists:
- Cd226 (CD226 antigen): listed by Baccin 2020, NicheNet v1, OmniPath ligrecextra; predicted; membrane ligand; curators' verdict: correct; PMID 12913096, 15039383, 21982860, 15607800, 24440149, 30759143, 15536144
- Nectin3 (Nectin-3): listed by Baccin 2020, CellChatDB v2, OmniPath ligrecextra; NECTIN signalling; cell-cell contact; membrane ligand; curators' verdict: correct; PMID 23027581, 21982860, 17823505, 22902367, 23758976, 12011057, 11544254, 33961781, 26186194
- A0A0B4J1G6: listed by OmniPath ligrecextra; PMID 27978489, 1313846, 28515320, 21982860, 24987108, 19815499
- Afdn (Afadin): listed by CellTalkDB; PMID 10733589
- Crtam (Cytotoxic and regulatory T-cell molecule): listed by NicheNet v1; predicted
- Nectin2 (Nectin-2): listed by Baccin 2020; membrane ligand; curators' verdict: correct; PMID 17823505
- Pvrig: listed by ConnectomeDB2025; inferred from the human pair; PMID 30659054
- Tigit (T-cell immunoreceptor with Ig and ITIM domains): listed by NicheNet v1; predicted
- Vtn (Vitronectin): listed by OmniPath ligrecextra